Relations of Homo sapiens ZFYVE19 in Comparative Toxicogenomics Database, through Pathway Commons
This database curates links between chemicals and genes. Its gene-to-gene pairs are inferred by rule, often only because both genes are linked to the same chemical, so the cited papers may not show a direct effect.

ZFYVE19 has its expression controlled by INS [PMID 28628672].
ZFYVE19 is affected by (-)-epigallocatechin 3-gallate [PMID 22079256]; 17beta-estradiol [PMID 23019147, 31614463]; 2-methylcholine [PMID 21179406]; 3-isobutyl-1-methyl-7H-xanthine [PMID 28628672]; 4,4'-sulfonyldiphenol [PMID 28628672]; CGP 52608 [PMID 28238834]; FR900359 [PMID 37730182]; acrolein [PMID 32699268, 32845096]; acrylamide [PMID 32763439]; aflatoxin B1 [PMID 27153756]; alpha-pinene [PMID 32699268]; aristolochic acid A [PMID 33212167]; caffeine [PMID 35688186]; cisplatin [PMID 27594783]; copper(II) sulfate [PMID 19549813]; dexamethasone [PMID 28628672]; hexadecanoic acid [PMID 28073184]; hydrogen peroxide [PMID 20044591]; indometacin [PMID 28628672]; methyl methanesulfonate [PMID 23649840]; ozone [PMID 32699268, 32845096]; paracetamol [PMID 22230336, 26690555, 33387578]; paraoxon [PMID 20931991]; potassium chromate [PMID 22079256]; quercetin [PMID 21632981].
ZFYVE19 is affected by temozolomide [PMID 31758290]; valproic acid [PMID 29154799]; volatile organic compound [PMID 32699268].
ZFYVE19 is in a complex with RORA.